Pathway figure: ARE- and GRE-signaling pathways stimulated through growth factors and growth hormones
Paper: Feedback Regulation of Kinase Signaling Pathways by AREs and GREs. Irina Vlasova-St. Louis, et al. Cells. 2016 Mar;5(1):4. PMC4810089, F3
Candidate Homo sapiens genes, from OCR of the figure and alias matching: RGS4, RGS7, RGS2, RGS10, GRB10, FYN, PTK2, GRB2, SRC, PTEN, CSK, DCK, MTOR, WEE1, CDK4, EIF4E, KSR1, MYC, SP1, CEBPB, FOS, ELK1, JUN
Candidate Mus musculus genes, from OCR of the figure and alias matching: Rgs4, Rgs7, Rgs2, Rgs10, Grb10, Fyn, Ptk2, Grb2, Src, Pten, Csk, Dck, ras, Mtor, Wee1, Cdk4, Eif4e, Ksr1, Map2k1, Myc, Sp1, Cebpb, Fos, Elk1, Jun

Caption: ARE- and GRE-signaling pathways stimulated through growth factors and growth hormones. This figure depicts simplified kinase signaling pathway downstream of growth factor and G protein-coupled receptors that are targets for CELF1, ZFP36 and ELAVL1 [,,]. Proper expressions of these transcripts cooperatively contribute to the overall cellular signaling outcomes such as cell proliferation, cell survival, cell growth and cell motility. Pentagon-shape nodes represent kinase transcripts. Transcripts marked with underlined text were identified as CELF1 targets in resting T cells []. Transcripts in blue are targets of both CELF1 and ELAVL1 [,]. Transcripts in pink are targets of both ELAVL1 and ZFP36 [,]. Transcripts in grey are targets of ELAVL1 but not CELF1 or ZFP36 []. Underlined pink nodes represent transcripts that can be targets of all three proteins. Arrows indicate direct interactions and/or activations. Blunt-ended lines indicate inhibitory effects. This network diagram was built using Ingenuity Pathway Assistant Software.
